TFE3 (transcription factor binding to IGHM enhancer 3)
Signalling relations curated in SPIKE. Organism: Homo sapiens.

Interacts with: VARS1 (Y2H) [PMID 17145710]; VCP (Y2H) [PMID 17145710]; PSMA1 (Y2H) [PMID 17145710]; GANAB (Y2H) [PMID 17145710]; FSCN1 (Y2H) [PMID 17145710]; ECHS1 (Y2H) [PMID 17145710]; PSMA6 (Y2H) [PMID 17145710]; RPL38 (Y2H) [PMID 17145710, 17353931]; NEDD8 (Y2H) [PMID 17145710, 17353931]; MARS1 (Y2H) [PMID 17145710]; AKR1B1 (Y2H) [PMID 17145710, 17353931]; NASP (Y2H) [PMID 17145710]; RPA3 (Y2H) [PMID 17145710, 17353931]; TRIM28 (Y2H) [PMID 17145710, 17353931]; PPP2CB (Y2H) [PMID 17145710]; ACLY (Y2H) [PMID 17145710, 17353931]; LRPPRC (Y2H) [PMID 17145710]; PDCD6IP (Y2H) [PMID 17145710]; PSMD1 (Y2H) [PMID 17145710]; NUP155 (Y2H) [PMID 17145710]; EIF3A (Y2H) [PMID 17145710, 17353931]; VARS2 (IP) [PMID 17353931]; PFAS (Y2H) [PMID 17145710, 17353931]; NAP1L1 (Y2H) [PMID 17145710]; EPRS1 (Y2H) [PMID 17145710, 17353931]
Interacts with: CLTC (Y2H) [PMID 17145710, 17353931]; EIF3I (Y2H) [PMID 17145710]; RPGRIP1 (Y2H) [PMID 17145710]; SMS (Y2H) [PMID 17145710]; GSTM3 (Y2H) [PMID 17145710]; CUL2 (Y2H) [PMID 17145710, 17353931]; PHB2 (Y2H) [PMID 17145710, 17353931]; CACYBP (Y2H) [PMID 17145710]; PSMA3 (Y2H) [PMID 17145710]